Ansamitocin biosynthetic gene cluster (DoBISCUIT) (part 1 of 3)

Organism: Actinosynnema pretiosum subsp. auranticum; strain ATCC 31565

Genes, in cluster order
- asm1 (Ansam_00010, AF453501 975-94, -): polyketide synthase enoylreductase domain protein. 5.2 function unknown
- asm2 (Ansam_00020, AF453501 1046-1690, +): TetR family transcriptional regulator. 4.1 transcriptional regulator
  PMID 12060743: The biosynthetic gene cluster of the maytansinoid antitumor agent ansamitocin from Actinosynnema pretiosum. (Proc Natl Acad Sci U S A. , 2002) PMID 19609582: Constitutive overexpression of asm2 and asm39 increases AP-3 production in the actinomycete Actinosynnema pretiosum. (J Ind Microbiol Biotechnol. , 2009) Curator's comment: [PMID:12060743](2002) Actinosynnema pretiosum ssp. auranticum ATCC 31565のcosmid libraryから、ansamitocin生合成に必要な2つのgene clustersをクローニング。 <cluster I> Asm02(214aa) : Transcriptional repressor(Function of homologue) 本文にコメントなし。 --- [PMID:19609582](2009) putative transcriptional regulators asm2, asm29, and asm34と、putative regulatory protein asm39をsingle-site integrative vector pAP40 と multicopy replicative vector pREPにクローニング。 これをA. pretiosumへ戻して恒常的過剰産生させ、ansamitocin産生量への影響を見ている。 asm2はtranscriptional repressorであると考えられていたが、integrative vectorにあるときはansamitocin P-3産生の減少を、replicative vectorにあるときは増加をもたらした。 自発的な高産生株A. pretiosum mutantではasm2がdownregulateされていることがマイクロアレイ解析で示されている(unpublished data)。 asm2 or asm39の過剰発現によるansamitocin P-3産生増加は、生合成gene clusterの外側にある多面的なregulatorsを介した間接的な結果であるかもしれない。
- asm3 (Ansam_00030, AF453501 1858-2124, +): hypothetical protein. 5.4 hypothetical protein
  PMID 12060743: The biosynthetic gene cluster of the maytansinoid antitumor agent ansamitocin from Actinosynnema pretiosum. (Proc Natl Acad Sci U S A. , 2002) Curator's comment: Actinosynnema pretiosum ssp. auranticum ATCC 31565のcosmid libraryから、ansamitocin生合成に必要な2つのgene clustersをクローニング。 <cluster I> Asm03(88aa) : Unknown 本文にコメントなし。
- asm4 (Ansam_00040, AF453501 2165-4411, +): putative ABC transporter ATP-binding/permease protein. 4.3 transport
  PMID 12060743: The biosynthetic gene cluster of the maytansinoid antitumor agent ansamitocin from Actinosynnema pretiosum. (Proc Natl Acad Sci U S A. , 2002) Curator's comment: Actinosynnema pretiosum ssp. auranticum ATCC 31565のcosmid libraryから、ansamitocin生合成に必要な2つのgene clustersをクローニング。 <cluster I> Asm04(748aa) : ABC transporter(Function of homologue) 本文にコメントなし。 Related Reference ACC Q9L4X6 NITE Nysta_00020 PmId PMID 16251298: Nystatin biosynthesis and transport: nysH and nysG genes encoding a putative ABC transporter system in Streptomyces noursei ATCC 11455 are required for efficient conversion of 10-deoxynystatin to nystatin. (Antimicrob Agents Chemother. , 2005) Curator's comment: Blast list外 id35.08%, 1e-66, score249 Streptomyces noursei_nysG NysG nysG, nysHを不活化してもnystatinは細胞外へ運ばれるので、他にも代替的なtransporterがあるようだ。不活化すると10-deoxynystatinの産生量が増えるので、C-10 hydroxylation(NysL)の効率に関係がある。ATPase inhibitor sodium o-vanadateを使った実験で産生量が減少する。domainについても検討し、明らかにtype III ABC transportersに属するといっている。 Family/Domain FD IPR001140 Curator's comment: [IPR001140] ABC transporter, transmembrane domain (Domain) Molecular Function: GO:0005524 ATP binding GO:0042626 ATPase activity, coupled to transmembrane movement of substances FD IPR003593, IPR003439 Curator's comment: [IPR003593] AAA+ ATPase domain (Domain) Molecular Function: GO:0000166 nucleotide binding GO:0017111 nucleoside-triphosphatase activity [IPR003439] ABC transporter-like (Domain) Molecular Function: GO:0005524 ATP binding GO:0016887 ATP
- asm5 (Ansam_00050, AF453501 4420-5670, +): putative transporter. 4.3 transport
  PMID 12060743: The biosynthetic gene cluster of the maytansinoid antitumor agent ansamitocin from Actinosynnema pretiosum. (Proc Natl Acad Sci U S A. , 2002) Curator's comment: Actinosynnema pretiosum ssp. auranticum ATCC 31565のcosmid libraryから、ansamitocin生合成に必要な2つのgene clustersをクローニング。 <cluster I> Asm05(416aa) : Na/H antiporter(Function of homologue) 本文にコメントなし。 Related Reference ACC Q6BJU7 PmId Curator's comment: BLAST id34%, C末400aaほど余る Debaryomyces hansenii(Yeast)_KHA1 Putative sodium KHA1 transporter Debaryomyces hansenii kha1の機能解析。 アミノ酸配列はNa+/H+ transporterのクラスに属した。また、Na(+)に対して高い耐性を示すが、他のtoxic cationsあるいはstress factorsには耐性を示さないことを確認している。しかし、機能を同定するにはまだ実験が不十分であるとも言っている。現時点ではputative Na+ transporter。 Family/Domain FD IPR006153 Curator's comment: [IPR006153] Cation/H+ exchanger (Domain) Function : solute:proton antiporter activity
- asm6 (Ansam_00060, AF453501 5693-5986, +): hypothetical protein. 5.4 hypothetical protein
  PMID 12060743: The biosynthetic gene cluster of the maytansinoid antitumor agent ansamitocin from Actinosynnema pretiosum. (Proc Natl Acad Sci U S A. , 2002) Curator's comment: Actinosynnema pretiosum ssp. auranticum ATCC 31565のcosmid libraryから、ansamitocin生合成に必要な2つのgene clustersをクローニング。 <cluster I> Asm06(97aa) : Unknown 本文にコメントなし。
- asm7 (Ansam_00070, AF453501 7158-6112, -): C-20 O-methyltransferase. 3.2 modification methylation; EC 2.1.1.-
  PMID 12060743: The biosynthetic gene cluster of the maytansinoid antitumor agent ansamitocin from Actinosynnema pretiosum. (Proc Natl Acad Sci U S A. , 2002) PMID 14624546: The post-polyketide synthase modification steps in the biosynthesis of the antitumor agent ansamitocin by Actinosynnema pretiosum. (J Am Chem Soc. , 2003) Curator's comment: [PMID:12060743](2002) Actinosynnema pretiosum ssp. auranticum ATCC 31565のcosmid libraryから、ansamitocin生合成に必要な2つのgene clustersをクローニング。 <cluster I> Asm07(348aa) : Methyltransferase 配列解析のみ。 N-methylation or C-20 O-methylationのどちらかを担うかもしれない。 --- [PMID:14624546](2003) Actinosynnema pretiosumのansamitocin生合成gene clusterにある6genesの機能を、遺伝子不活化とmutantの化学分析によって調査。 それらはそれぞれ halogenase (asm12), carbamoyltransferase (asm21), 20-O-methyltransferase (asm7), 3-O-acyltransferase (asm19), epoxidase (asm11), N-methyltransferase (asm10) をコードし、ansamitocin形成において6つのPKS後修飾ステップを担う。 Asm7 deletion mutantの主要産物は20-O,N-didemethyl-Ansamitocin P-3、 Asm10 deletion mutantの主要産物はN-demethyl-Ansamitocin P-3であったことから、これらmethyltransferasesの割り当てが確定している。
- asm8 (Ansam_00080, AF453501 7359-10712, +): LuxR family transcriptional activator. AHBA; 4.1 transcriptional regulator
  PMID 12060743: The biosynthetic gene cluster of the maytansinoid antitumor agent ansamitocin from Actinosynnema pretiosum. (Proc Natl Acad Sci U S A. , 2002) PMID 23832249: Asm8, a specific LAL-type activator of 3-amino-5-hydroxybenzoate biosynthesis in ansamitocin production. (Sci China Life Sci. , 2013) Curator's comment: [PMID:12060743](2002) Actinosynnema pretiosum ssp. auranticum ATCC 31565のcosmid libraryから、ansamitocin生合成に必要な2つのgene clustersをクローニング。 <cluster I> Asm08(1117aa) : Transcriptional regulator 本文にコメントなし。 --- [PMID:23832249](2013) ATCC 31565での遺伝子置換によるasm8不活化mutantはansamitocin非産生、外因性AHBAの添加で産生回復する。 asm8不活化mutantにおけるasm cluster genesの転写量をqRT-PCRでwildと比較。転写量が減少したのはすべてAHBAに関するgenesだった。(asm46も減っているが、asm46の破壊でansamitocin P3産生に影響しないことを確認している。) よってAsm8がAHBA生合成での特異的なpositive regulatorであることが示された。 Related Reference ACC Q06BL5 NITE Gelda_00100 PmId PMID 18214443: The LuxR family members GdmRI and GdmRII are positive regulators of geldanamycin biosynthesis in Streptomyces hygroscopicus 17997. (Arch Microbiol. , 2008) Curator's comment: Blast 8th, id39%, 1e-93, N末側のalignment悪い Streptomyces hygroscopicus_gdmRII GdmRII gdmRI, gdmRIIのいずれか一方の欠損株ではgeldanamycinの生産が完全に消失し、欠損した遺伝子をプラスミドで相補すると geldanamycin生産が回復すること、二つの遺伝子の転写は独立に行われ互いを制御していないこと、二つの遺伝子の転写はpolyketide生合成に関与する遺伝子と協調し、post-PKS modification 遺伝子である gdmNとは協調していないことが示されており、gdmRI と gdmRIIはgeldanamycin 生合成経路におけるpolyketide 生合成遺伝子特異的なpositive regulatorsであると結論付けている。
- asmC (Ansam_00090, AF453501 10768-15537, +): polyketide synthase. 1.1 PKS
  modules and substrates: 5 methylmalonyl-CoA
  domain order (lower case is inactive): KS - AT - KR - ACP
  PMID 12060743: The biosynthetic gene cluster of the maytansinoid antitumor agent ansamitocin from Actinosynnema pretiosum. (Proc Natl Acad Sci U S A. , 2002) Curator's comment: Actinosynnema pretiosum ssp. auranticum ATCC 31565のcosmid libraryから、ansamitocin生合成に必要な2つのgene clustersをクローニング。 <cluster I> AsmC(1589aa, 164.6 kDa) Polyketide synthase Module 5 : KS AT KR ACP
- asmD (Ansam_00100, AF453501 15547-25521, +): polyketide synthase. 1.1 PKS
  modules and substrates: 6 methylmalonyl-CoA; 7 malonyl-CoA
  domain order (lower case is inactive): KS - AT - DH - KR - ACP - KS - AT - dh - KR - ACP
  PMID 12060743: The biosynthetic gene cluster of the maytansinoid antitumor agent ansamitocin from Actinosynnema pretiosum. (Proc Natl Acad Sci U S A. , 2002) Curator's comment: Actinosynnema pretiosum ssp. auranticum ATCC 31565のcosmid libraryから、ansamitocin生合成に必要な2つのgene clustersをクローニング。 <cluster I> AsmD(3324aa, 339.3 kDa) Polyketide synthase Module 6 : KS AT DH KR ACP Module 7 : KS AT KR ACP 完全に伸長されたpolyketide鎖のC末はAsmDからAsm9のCys-73へ移され、続いてaromatic amino基と分子内amide結合を形成し、19員環macrocyclic lactamであるproansamitocinを放出すると提唱されている。 --- InterProではmodule 7にDH domain motifあり。 このDH domainについて論文ではコメントされていない。
- asm9 (Ansam_00110, AF453501 25523-26302, +): putative amide synthase. 1.4 Other
  PMID 12060743: The biosynthetic gene cluster of the maytansinoid antitumor agent ansamitocin from Actinosynnema pretiosum. (Proc Natl Acad Sci U S A. , 2002) Curator's comment: Actinosynnema pretiosum ssp. auranticum ATCC 31565のcosmid libraryから、ansamitocin生合成に必要な2つのgene clustersをクローニング。 <cluster I> Asm09(259aa) : Amide synthase asm9はRifFに高度に類似したタンパクをコードする。RifFはrifamycin生合成のchain-terminating, cyclizing enzymeである。よって、完全に伸長されたpolyketide鎖のC末はAsmDからAsm9のCys-73へ移され、続いてaromatic amino基と分子内amide結合を形成し、19員環macrocyclic lactamであるproansamitocinを放出すると提唱されている。 Related Reference ACC O52547 NITE Rifam_00260 PmId PMID 9512878: Biosynthesis of the ansamycin antibiotic rifamycin: deductions from the molecular analysis of the rif biosynthetic gene cluster of Amycolatopsis mediterranei S699. (Chem Biol. , 1998) PMID 10430893: Direct evidence that the rifamycin polyketide synthase assembles polyketide chains processively. (Proc Natl Acad Sci U S A. , 1999) PMID 11812235: Expression and purification of the rifamycin amide synthase, RifF, an enzyme homologous to the prokaryotic arylamine N-acetyltransferases. (Protein Expr Purif. , 2002) Curator's comment: Blast 13th, id37%, 4e-38 Amycolatopsis mediterranei_rifF [Rifam_00260]amide synthase UniProt(O52547)でのproduct nameは3-amino-5-hydroxybenzoic acid synthase(AHBA synthase)とされているが、これは論文に出てくるものと配列が異なる。 --- [PMID: 9512878](1998) ansamycin系抗生物質rifamycinの生合成gene clusterの報告。 RifF(260aa): amide synthase(N-acetyl transferase) RifFは哺乳類のarylamine:acetyl-CoA ace
- asm10 (Ansam_00120, AF453501 27437-26553, -): SAM-dependent N-methyltransferase. 3.2 modification methylation; EC 2.1.1.-
  PMID 12060743: The biosynthetic gene cluster of the maytansinoid antitumor agent ansamitocin from Actinosynnema pretiosum. (Proc Natl Acad Sci U S A. , 2002) PMID 14624546: The post-polyketide synthase modification steps in the biosynthesis of the antitumor agent ansamitocin by Actinosynnema pretiosum. (J Am Chem Soc. , 2003) PMID 21681880: N-methylation of the amide bond by methyltransferase asm10 in ansamitocin biosynthesis. (Chembiochem. , 2011) Curator's comment: [PMID:12060743](2002) Actinosynnema pretiosum ssp. auranticum ATCC 31565のcosmid libraryから、ansamitocin生合成に必要な2つのgene clustersをクローニング。 <cluster I> Asm10(294aa) : Methyltransferase 配列解析のみ。 asm11 and asm12とpolycistronicに転写されるようだ。 --- [PMID:14624546](2003) Actinosynnema pretiosumのansamitocin生合成gene clusterにある6genesの機能を、遺伝子不活化とmutantの化学分析によって調査。 それらはそれぞれ halogenase (asm12), carbamoyltransferase (asm21), 20-O-methyltransferase (asm7), 3-O-acyltransferase (asm19), epoxidase (asm11), N-methyltransferase (asm10) をコードし、ansamitocin形成において6つのPKS後修飾ステップを担う。 Asm7 deletion mutantの主要産物は20-O,N-didemethyl-Ansamitocin P-3、 Asm10 deletion mutantの主要産物はN-demethyl-Ansamitocin P-3であったことから、これらmethyltransferasesの割り当てが確定している。 --- 同じグループがAsm10について詳細に調べた続報。 [PMID:21681880](2011) mutant作成、相補確認から、Asm10はansamitocin生合成に関与する。 in vitroでの酵素活性測定では、Asm10がSAM-dependent N-methylationを担うことと、その基質柔軟性が示された。 site-directed mutagenesisを通してAsp154 and Leu155が触媒に必須であることが確認された。
- asm11 (Ansam_00130, AF453501 28984-27434, -): epoxidase. 3.3 modification reduction
  PMID 12060743: The biosynthetic gene cluster of the maytansinoid antitumor agent ansamitocin from Actinosynnema pretiosum. (Proc Natl Acad Sci U S A. , 2002) PMID 14624546: The post-polyketide synthase modification steps in the biosynthesis of the antitumor agent ansamitocin by Actinosynnema pretiosum. (J Am Chem Soc. , 2003) Curator's comment: [PMID:12060743](2002) Actinosynnema pretiosum ssp. auranticum ATCC 31565のcosmid libraryから、ansamitocin生合成に必要な2つのgene clustersをクローニング。 <cluster I> Asm11(480aa) : Oxygenase 配列解析のみ。 ansamitocin形成でC-4/C-5 epoxidationを担うかもしれない。 --- [PMID:14624546](2003) Actinosynnema pretiosumのansamitocin生合成gene clusterにある6genesの機能を、遺伝子不活化とmutantの化学分析によって調査。 それらはそれぞれ halogenase (asm12), carbamoyltransferase (asm21), 20-O-methyltransferase (asm7), 3-O-acyltransferase (asm19), epoxidase (asm11), N-methyltransferase (asm10) をコードし、ansamitocin形成において6つのPKS後修飾ステップを担う。 asm11がlarge internal deletionによって不活化された株ではN-demethyl-desepoxy-ansamitocin P-3が蓄積したのに対し、もうひとつのepoxidase候補遺伝子asm30の不活化ではwildレベルのansamitocin P-3が産生された。よって、Asm11が4,5-epoxidaseとして同定された。
- asm12 (Ansam_00140, AF453501 30306-28981, -): halogenase. 3.4 other modification
  PMID 12060743: The biosynthetic gene cluster of the maytansinoid antitumor agent ansamitocin from Actinosynnema pretiosum. (Proc Natl Acad Sci U S A. , 2002) PMID 14624546: The post-polyketide synthase modification steps in the biosynthesis of the antitumor agent ansamitocin by Actinosynnema pretiosum. (J Am Chem Soc. , 2003) Curator's comment: [PMID:12060743](2002) Actinosynnema pretiosum ssp. auranticum ATCC 31565のcosmid libraryから、ansamitocin生合成に必要な2つのgene clustersをクローニング。 <cluster I> Asm12(441aa) : Halogenase asm12の不活化mutant HGF054はansamitocin P-3非産生であり、ひとつの化合物ではなく一連の19-deschloro-ansamitocin派生体を蓄積した(unpublished work)。よってAsm12はC-19でchlorineを導入するhalogenaseであり、そのhalogenの存在は他のPKS後修飾反応のいくつかには絶対的な要求をされないと示唆された。 --- [PMID:14624546](2003) Actinosynnema pretiosumのansamitocin生合成gene clusterにある6genesの機能を、遺伝子不活化とmutantの化学分析によって調査。 それらはそれぞれ halogenase (asm12), carbamoyltransferase (asm21), 20-O-methyltransferase (asm7), 3-O-acyltransferase (asm19), epoxidase (asm11), N-methyltransferase (asm10) をコードし、ansamitocin形成において6つのPKS後修飾ステップを担う。 asm12 insertion mutantは19-deschloro-N-demethyl-ansamitocin P-3をはじめとする多くのdeschloro化合物を蓄積した。 proansamitocinからの1st stepであると提唱されている。
- asm13 (Ansam_00150, AF453501 30563-31588, +): putative oxidoreductase. methoxymalonyl-ACP; 2.1 modification addition of extender units
  PMID 11996558: Functional expression of genes involved in the biosynthesis of the novel polyketide chain extension unit, methoxymalonyl-acyl carrier protein, and engineered biosynthesis of 2-desmethyl-2-methoxy-6-deoxyerythronolide B. (J Am Chem Soc. , 2002) PMID 12060743: The biosynthetic gene cluster of the maytansinoid antitumor agent ansamitocin from Actinosynnema pretiosum. (Proc Natl Acad Sci U S A. , 2002) Curator's comment: [PMID:11996558](2002) abstract S. lividansで、AT domainsのひとつがmethoxymalonateに特異的なATで置換されているerythromycin PKSのカセットとasm13-17を同時発現すると、予測された位置にmethoxymalonateが取り込まれた6-deoxyerythronolide Bの派生体が産生された。よって、asm13-17はmethoxymalonyl-ACP生合成に十分である。 また、methyltransferaseをコードするasm17を削除すると、そのhydroxy類似体ではなく6-deoxyerythronolide Bが得られたので、伸長unitのmethylationはその取り込みのために必要である。 --- [PMID:12060743](2002) Actinosynnema pretiosum ssp. auranticum ATCC 31565のcosmid libraryから、ansamitocin生合成に必要な2つのgene clustersをクローニング。 <cluster I> Asm13(341aa) : 3-Hydroxyacyl-CoA Dehydrogenase(Function of homologue) Asm13はNAD-dependent 3-hydroxybutyryl-CoA dehydrogenaseに似ている。 asm13-17はオペロンを形成。asm13 と asm14はoverlapsがあるので転写共役するかもしれない。 稀なpolyketide鎖伸長unit methoxymalonayl-ACPの形成に関連すると提唱されている。 Related Reference ACC Q9ADL9 NITE Soraph_00040 PmId PMID 12039053: Characterization of the biosynthetic gene cluster for the antifungal polyketide soraphen A from Sorangium cellulosum So ce26. (Gene. , 2002) PMID 15289572: Heterologous production of the antifungal polyketide antibiotic soraphen A of Sorangium cellu
- asm14 (Ansam_00160, AF453501 31585-31857, +): acyl carrier protein. methoxymalonyl-ACP; 2.1 modification addition of extender units
  PMID 11960423: Identification of a set of genes involved in the formation of the substrate for the incorporation of the unusual "glycolate" chain extension unit in ansamitocin biosynthesis. (J Am Chem Soc. , 2002) PMID 11996558: Functional expression of genes involved in the biosynthesis of the novel polyketide chain extension unit, methoxymalonyl-acyl carrier protein, and engineered biosynthesis of 2-desmethyl-2-methoxy-6-deoxyerythronolide B. (J Am Chem Soc. , 2002) PMID 12060743: The biosynthetic gene cluster of the maytansinoid antitumor agent ansamitocin from Actinosynnema pretiosum. (Proc Natl Acad Sci U S A. , 2002) Curator's comment: [PMID:11960423](2002) CoAの代わりにSNACを使い13C-labelした2-hydroxymalonyl-SNAC or 2-methoxymalonyl-SNACを用いて取り込みを測定。側鎖前駆体isobutyrateと共にA. pretiostmz ATCC 31565に与えたが、ansamitocin P-3での同位体濃縮はなかった。したがって珍しいunitによる3つめの鎖伸長stepは、2-hydroxymalonyl-CoA or 2-methoxymalonyl-CoAを基質として使用しない。 珍しい伸長unitの合成に関連しそうなsubclusterにはACPであると予測されるORFが含まれた。これをコードするasm14を不活化するとansamitocin産生や新規化合物蓄積ができなかった。 よって鎖伸長反応の基質は、おそらく2-hydroxy- or 2-methoxymalonyl-ACPである。 また、asm15 mutantでは珍しい伸長unitの代わりにmalonate unitを取り込んだ10-desmethoxy-ansamitocin P-3が見られた。asm14 mutantではこの化合物が検出されなかったので、asm14によってコードされるACPはmalonateの異常な取り込みにも必要である。これは機能的に能力のある立体構造でPKSを維持するため、またはPKSのAT3にmalonateを実際に運搬するためと考えられる。 --- [PMID:11996558](2002) abstract S. lividansで、AT domainsのひとつがmethoxymalonateに特異的なATで置換されているerythromycin PKSのカセットとasm13-17を同時発現すると、予測された位置にmethoxymalonateが取り込まれた6-deoxyerythronolide Bの派生体が産生された。よって、a
- asm15 (Ansam_00170, AF453501 31892-32965, +): putative oxidoreductase. methoxymalonyl-ACP; 2.1 modification addition of extender units
  PMID 11960423: Identification of a set of genes involved in the formation of the substrate for the incorporation of the unusual "glycolate" chain extension unit in ansamitocin biosynthesis. (J Am Chem Soc. , 2002) PMID 11996558: Functional expression of genes involved in the biosynthesis of the novel polyketide chain extension unit, methoxymalonyl-acyl carrier protein, and engineered biosynthesis of 2-desmethyl-2-methoxy-6-deoxyerythronolide B. (J Am Chem Soc. , 2002) PMID 12060743: The biosynthetic gene cluster of the maytansinoid antitumor agent ansamitocin from Actinosynnema pretiosum. (Proc Natl Acad Sci U S A. , 2002) Curator's comment: [PMID:11960423](2002) asm15不活化mutantはansamitocin非産生で、少量の10-desmethoxy-ansamitocin P-3を蓄積。 この化合物はPKSの3つめの鎖伸長stepで、珍しい伸長unitの代わりにmalonate unitを取り込んでいる。 よってasm15はester側鎖生成ではなく、ansamitocin骨格形成に必要とされる。 そしてasm15(たぶんasm13-17)が珍しい伸長unitの合成とPKSへの運搬に関連すると実証する。 また、CoAの代わりにSNACを使った2-hydroxymalonyl-SNAC or 2-methoxymalonyl-SNACでは、このmutantのansamitocin産生は回復しない。subclusterに含まれるasm14(ACPをコード)を不活化するとansamitocin産生や新規化合物蓄積なし。 よって鎖伸長反応の基質は、おそらく2-hydroxy- or 2-methoxymalonyl-ACPである。 --- [PMID:11996558](2002) abstract S. lividansで、AT domainsのひとつがmethoxymalonateに特異的なATで置換されているerythromycin PKSのカセットとasm13-17を同時発現すると、予測された位置にmethoxymalonateが取り込まれた6-deoxyerythronolide Bの派生体が産生された。よって、asm13-17はmethoxymalonyl-ACP生合成に十分である。 また、methyltransferaseをコードするasm17を削除すると、そのhydroxy類似体ではなく6-deoxyerythronolide Bが得られたので、伸長unitのmethylationはその取り込みのために必要である。 --- [PMID:12060743](2002) Ac
- asm16 (Ansam_00180, AF453501 33046-34359, +): putative glyceroyl-ACP biosynthesis protein putative 1,3-bisphospho-D-glycerate phosphatase/glyceroyltransferase. methoxymalonyl-ACP; 2.1 modification addition of extender units
  PMID 11996558: Functional expression of genes involved in the biosynthesis of the novel polyketide chain extension unit, methoxymalonyl-acyl carrier protein, and engineered biosynthesis of 2-desmethyl-2-methoxy-6-deoxyerythronolide B. (J Am Chem Soc. , 2002) PMID 12060743: The biosynthetic gene cluster of the maytansinoid antitumor agent ansamitocin from Actinosynnema pretiosum. (Proc Natl Acad Sci U S A. , 2002) PMID 17076505: On the biosynthetic origin of methoxymalonyl-acyl carrier protein, the substrate for incorporation of "glycolate" units into ansamitocin and soraphen A. (J Am Chem Soc. , 2006) Curator's comment: [PMID:11996558](2002) abstract S. lividansで、AT domainsのひとつがmethoxymalonateに特異的なATで置換されているerythromycin PKSのカセットとasm13-17を同時発現すると、予測された位置にmethoxymalonateが取り込まれた6-deoxyerythronolide Bの派生体が産生された。よって、asm13-17はmethoxymalonyl-ACP生合成に十分である。 また、methyltransferaseをコードするasm17を削除すると、そのhydroxy類似体ではなく6-deoxyerythronolide Bが得られたので、伸長unitのmethylationはその取り込みのために必要である。 --- [PMID:12060743](2002) Actinosynnema pretiosum ssp. auranticum ATCC 31565のcosmid libraryから、ansamitocin生合成に必要な2つのgene clustersをクローニング。 <cluster I> Asm16(437aa) : Unknown asm13-17はオペロンを形成。 稀なpolyketide鎖伸長unit methoxymalonayl-ACPの形成に関連すると提唱されている。 --- [PMID:17076505](2006) ansamitocin producerであるActinosynnema pretiosumと、soraphen producerであるSorangium cellulosumを使った追加のfeeding実験。ラベルした基質を用いた実験に基づき、1,3-bisphospho-D-glycerateからmehoxymalonyl-ACPが合成されると結論付けている。 methoxymalonyl-ACP生合成のproposed pathway: 1,3-bisphospho-D-glyce